Possible Homo sapiens genes, matched automatically to the figure's text: CD28, CD4, SOCS3, FYN, LCK, ZAP70, SHB, GRB2, CBL, CSK, ITK, LAT, JAK1, JAK2, TEC, PLCG1, PTEN, RAC1, GRP, BCL10, MTOR, PTPN7, FOS, ELK1, CEBPB, FOXO3, FOXO1, F3, RUNX1, RUNX3, CEBPA
Possible Mus musculus genes, matched automatically to the figure's text: Cd28, Cd4, Socs3, Fyn, Lck, Zap70, Shb, Grb2, Cbl, Csk, Itk, Lat, ras, Jak1, Jak2, Tec, Plcg1, Pten, Rac1, Grp, Bcl10, Mtor, Ptpn7, Fos, Elk1, Cebpb, Foxo3, Foxo1, F3, Runx1, Runx3, Cebpa

Caption: Kinase signaling pathways involved in T cell receptor activation. The network diagram depicts coordinate regulation of ARE- and GRE-containing transcripts involved in T cell activation. Colored transcripts (blue, pink, or grey) were transiently upregulated after T cell activation followed by destabilization and downregulation []. Pentagon-shaped nodes represent kinase transcripts. Transcripts marked with underlined text are CELF1 targets in resting T cells []. Transcripts in blue are targets of both CELF1 and ELAVL1 [,]. Transcripts in pink are targets of both ELAVL1 and ZFP36 [,]. Transcripts in grey are targets of ELAVL1 [] but not CELF1 or ZFP36. Underlined pink nodes represent transcripts that are targets of all three proteins. Arrows indicate direct interactions and/or activations. Blunt-ended lines indicate inhibitory effects. This network diagram was built using Ingenuity Pathway Assistant Software.
Paper: Feedback Regulation of Kinase Signaling Pathways by AREs and GREs. Irina Vlasova-St. Louis, et al. Cells. 2016 Mar;5(1):4. PMC4810089, F2
Pathway figure: Kinase signaling pathways involved in T cell receptor activation
